Ligand: WISP2
Organism: Homo sapiens

Receptors in cell-cell communication lists:
1. AR (Androgen receptor): listed by NicheNet v1; predicted
2. IGF1R (Insulin-like growth factor 1 receptor): listed by NicheNet v1; predicted